# TNFRSF25
Type: protein
Organism: Homo sapiens
Identifier: Q93038
Protein name: Tumor necrosis factor receptor superfamily member 25

Curated causal relations that act on it:
TNFSF15 (Tumor necrosis factor ligand superfamily member 15) up-regulates TNFRSF25 by binding.
  Evidence (PMID 14585074; Homo sapiens): The ligand of dr3 is tl1a